# PurR regulon

Organism: Lactococcus lactis subsp. lactis Il1403
Source: RegPrecise 3
Regulator type: Transcription factor
Regulation mode: repressor
Size: 22 genes in 16 operons
Method: comparative genomics reconstruction; positions are relative to the first gene's start codon

Regulated operons:
- fhs. Site: ATTTCCGAACAAT at -131 (score 4.8). Genes: fhs (L159505): Formate--tetrahydrofolate ligase (EC 6.3.4.3).
- fusA. Site: AAAAACGAACATT at -124 (score 5.2). Genes: fusA (L0368): Translation elongation factor G.
- purA. Site: ATTTCCGAACGAT at -242 (score 4.6). Genes: purA (L12179): Adenylosuccinate synthetase (EC 6.3.4.4).
- folD. Site: AATTACGAACAAT at -53 (score 4.9). Genes: folD (L76582): Methylenetetrahydrofolate dehydrogenase (NADP+) (EC 1.5.1.5) / Methenyltetrahydrofolate cyclohydrolase (EC 3.5.4.9).
- glyA. Site: ATTTCCGAACATT at -203 (score 4.8). Genes: glyA (L0082): Serine hydroxymethyltransferase (EC 2.1.2.1).
- purH. Site: ATTTCCGAACAAT at -170 (score 4.8). Genes: purH (L158710): IMP cyclohydrolase (EC 3.5.4.10) / Phosphoribosylaminoimidazolecarboxamide formyltransferase (EC 2.1.2.3).
- bmpA. Site: ATTTCCGAACATT at -124 (score 4.8). Genes: bmpA (L61620): Predicted nucleoside ABC transporter, substrate-binding protein.
- purM-purN. Site: ATTTCCGAACGAT at -115 (score 4.6). Genes: purM (L165202): Phosphoribosylformylglycinamidine cyclo-ligase (EC 6.3.3.1); purN (L164626): Phosphoribosylglycinamide formyltransferase (EC 2.1.2.2).
- purC-purS-purQ-purL. Sites: ATTTCCGAACATT at -132 (score 4.8); AAAACCGAACAAT at -115 (score 5.1). Genes: purC (L177350): Phosphoribosylaminoimidazole-succinocarboxamide synthase (EC 6.3.2.6); purS (L177031): Phosphoribosylformylglycinamidine synthase, PurS subunit (EC 6.3.5.3); purQ (L176360): Phosphoribosylformylglycinamidine synthase, glutamine amidotransferase subunit (EC 6.3.5.3); purL (L173921): Phosphoribosylformylglycinamidine synthase, synthetase subunit (EC 6.3.5.3) / Phosphoribosylformylglycinamidine synthase, glutamine amidotransferase subunit (EC 6.3.5.3).
- purD-purE-purK. Site: AATACCGAACAAT at -224 (score 5). Genes: purD (L153005): Phosphoribosylamine--glycine ligase (EC 6.3.4.13); purE (L152487): Phosphoribosylaminoimidazole carboxylase catalytic subunit (EC 4.1.1.21); purK (L151330): Phosphoribosylaminoimidazole carboxylase ATPase subunit (EC 4.1.1.21).
- ppa. Site: CAAAACGAACAAT at -158 (score 4.4). Genes: ppa (L62663): Manganese-dependent inorganic pyrophosphatase (EC 3.6.1.1).
- guaC. Site: ATTTCCGAATGAT at -227 (score 3.9). Genes: guaC (L158186): GMP reductase (EC 1.7.1.7).
- purF. Sites: TTTTCCGAACAAT at -113 (score 4.3); ATTTCCAAACAAT at -61 (score 4.1). Genes: purF (L171350): Amidophosphoribosyltransferase (EC 2.4.2.14).
- pbuO. Site: ATTACCGAACAAT at -184 (score 4.9). Genes: pbuO (L171588): Guanine/hypoxanthine permease.
- hprT. Site: ATTTCCGAACGTT at -110 (score 4.7). Genes: hprT (L160442): Hypoxanthine-guanine phosphoribosyltransferase (EC 2.4.2.8).
- purR. Site: AGAAACGAACGTT at 6 (score 4.4). Genes: purR (L134453): Purine metabolism transcriptional regulator PurR, PurR family.

Biological process: Purine metabolism
Effector: 5-phosphoribosyl 1-pyrophosphate
Regulator family: PurR
Regulator locus tag: L134453
Regulog: PurR - Streptococcaceae
